Organism: Saccharomyces cerevisiae S288C
Source: YHTP2008, clusters from affinity purification and mass spectrometry

Subunits:
1. NSE3
2. SMC5

Related known complex: Smc5-Smc6 Complex

Complex: High-throughput cluster 381